Reaction class: C1z-C5a:O2x+O2x+*-*+*+O5a:C1a+C1x-C1a+C1b; O2x-O1a:C1z-*:C1y-C1c; O2x-O1a:C1z-*:C8y-C8y
KEGG reaction class RC03157 (atom-type changes at the reaction centre, the different atoms and the matched atoms)

Substrate-product pairs
* 5'-Oxoaverantin / (1'S,5'S)-Averufin

Reactions
* 5'-Oxoaverantin <=> (1'S,5'S)-Averufin + H2O (R10475)

Pathways
* Aflatoxin biosynthesis (rn00254)
* Metabolic pathways (rn01100)
* Biosynthesis of secondary metabolites (rn01110)

Orthologs
* 5'-oxoaverantin cyclase / versicolorin B synthase [EC:4.2.1.142 4.2.1.143] (K17646)
